Organism: Drosophila ananassae (Fruit fly)

Sub-pathway: L-glutamate 5-semialdehyde from L-ornithine
Step 1 of 1: Ornithine aminotransferase, mitochondrial, gene Oat, UniProt P49724, EC 2.6.1.13
  a 2-oxocarboxylate + L-ornithine = L-glutamate 5-semialdehyde + an L-alpha-amino acid [RHEA:13877]
  Cofactors: pyridoxal 5'-phosphate
  Location: Mitochondrion matrix

Pathway: L-proline biosynthesis (amino-acid biosynthesis) in Drosophila ananassae (Fruit fly).
